A scheme showing proposed metabolic pathways for CDCA in mice
Effects of feeding bile acids and a bile acid sequestrant on hepatic bile acid composition in mice. Youcai Zhang, et al. J Lipid Res. 2010 Nov;51(11):3230-3242. PMC2952563, F6

A scheme showing proposed metabolic pathways for CDCA in mice. The dark arrows indicate the major metabolic pathway. The number in the parenthesis indicates the average concentration of individual BAs in mouse livers. CDCA (1.6→36.0) means that CDCA was increased from 1.6 to 36.0 nmol/g in livers of male mice fed CDCA. BA, bile acid; CDCA, chenodeoxycholic acid; CDCA7S, chenodeoxycholic acid 7-sulfate; GCDCA, glycochenodeoxycholic acid; LCA, lithocholic acid; αMCA, α-muricholic acid; MDCA, murideoxycholic acid; TCDCA, taurochenodeoxycholic acid; TDCA, taurodeoxycholic acid; TDCA7S, taurodeoxycholic acid 7-sulfate; TαMCA, tauro-α-muricholic acid; THCA, taurohyocholic acid; TMDCA, tauromurideoxycholic acid; TUDCA, tauroursodeoxycholic acid; UDCA, ursodeoxycholic acid.
